Caption: The CaN-NFAT pathway in T cells. Intracellular and extracellular signals trigger an initial cytoplasmic Ca2+ increase. Elevated cytoplasmic Ca2+ activates CaN, which dephosphorylates the NFAT transcription factors, causing NFATs to translocate into the nucleus and initiate gene transcription. CsA and FK506 inhibit the activity of CaN through their interaction with the immunophilins called cyclophilin A and FK-binding protein 12 (FKBP12) respectively.
Paper: Calcineurin in development and disease. Lei Chen, et al. Genes Dis. 2022 Jul;9(4):915-927. PMC9170610, F2
Pathway figure: Calcineurin in development and disease
